Curated chemical-gene interactions, Comparative Toxicogenomics Database
Organism: Bos taurus

Effects on cell and tissue processes:
- [Folic Acid affects amino acid biosynthetic process] which results in increased abundance of the compound, in Plasma (PMID 17582128)

Compound: Serine (MeSH D012694)
